Organism: Bos taurus
Type: enzyme
General function: Energy production and conversion

Associated metabolites
Hydrogen

Protein: ATP synthase subunit a (gene ATP6, UniProt Q7JAT1, BMDBP00728)